Adenosylcobalamin biosynthesis in Syntrophotalea carbinolica (strain DSM 2380 / NBRC 103641 / GraBd1) (Pelobacter carbinolicus)

Class: Cofactor biosynthesis

Sub-pathway: cob(II)yrinate a,c-diamide from sirohydrochlorin (anaerobic route)
Step 6 of 10: Cobalt-precorrin-5B C(1)-methyltransferase, gene cbiD (Pcar_0475), UniProt Q3A7A9, EC 2.1.1.195
  Co-precorrin-5B + S-adenosyl-L-methionine = Co-precorrin-6A + S-adenosyl-L-homocysteine [RHEA:26285]
  Evidence for the pathway: by sequence model
Step 10 of 10: Cobyrinate a,c-diamide synthase, gene cbiA (Pcar_0481), UniProt Q3A7A3, EC 6.3.5.11
  cob(II)yrinate + 2 L-glutamine + 2 ATP + 2 H2O = cob(II)yrinate a,c diamide + 2 L-glutamate + 2 ADP + 2 phosphate + 2 H(+) [RHEA:26289]
  Cofactors: Mg(2+)
  Function: Catalyzes the ATP-dependent amidation of the two carboxylate groups at positions a and c of cobyrinate, using either L-glutamine or ammonia as the nitrogen source.
  Evidence for the pathway: by sequence model
